# Carteolol (INN)
KEGG drug D07624

## Properties
* Formula: C16H24N2O3
* Exact mass: 292.1787
* Mol weight: 292.37

## Efficacy
* Antiglaucoma, beta-Adrenergic receptor antagonist

## Targets
* ADRB

## Pathways of the targets
* Calcium signaling pathway (hsa04020)
* cGMP-PKG signaling pathway (hsa04022)
* cAMP signaling pathway (hsa04024)
* Neuroactive ligand-receptor interaction (hsa04080)
* Adrenergic signaling in cardiomyocytes (hsa04261)
* Gap junction (hsa04540)

## Metabolism
* Enzyme: CYP2D6

## Class
* Cardiovascular agent
* DG01466  Adrenergic receptor antagonist
* DG01464  beta-Adrenergic receptor antagonist (Beta blocker)
* DG01653  Antiarrhythmics
* DG01806  Class II antiarrhythmic agent
* DG03231  Antihypertensive
* Ophthalmic agent
* DG03201  Intraocular pressure lowering agent
* Metabolizing enzyme substrate
* DG01644  CYP2D6 substrate

## Classification
* Anatomical Therapeutic Chemical (ATC) classification > C CARDIOVASCULAR SYSTEM > C07 BETA BLOCKING AGENTS > C07A BETA BLOCKING AGENTS > C07AA Beta blocking agents, non-selective > C07AA15 Carteolol
* Anatomical Therapeutic Chemical (ATC) classification > S SENSORY ORGANS > S01 OPHTHALMOLOGICALS > S01E ANTIGLAUCOMA PREPARATIONS AND MIOTICS > S01ED Beta blocking agents > S01ED05 Carteolol
* Drug groups > Cardiovascular agent > DG01466  Adrenergic receptor antagonist > DG01464  beta-Adrenergic receptor antagonist (Beta blocker) > DG00308  Carteolol
* Drug groups > Cardiovascular agent > DG01653  Antiarrhythmics > DG01806  Class II antiarrhythmic agent > DG00308  Carteolol
* Drug groups > Cardiovascular agent > DG03231  Antihypertensive > DG00308  Carteolol
* Drug groups > Ophthalmic agent > DG03201  Intraocular pressure lowering agent > DG00308  Carteolol
* Drug groups > Metabolizing enzyme substrate > DG01644  CYP2D6 substrate > DG00308  Carteolol
* Target-based classification of drugs > G Protein-coupled receptors > Rhodopsin family > Adrenaline > ADRB
* Drug metabolizing enzymes and transporters [br08309.html] > Drug metabolizing enzymes

## Comment
* Propranolol derivative
* Same as: C06874
* ATC code: C07AA15 S01ED05
* Chemical structure group: DG00308
* Product (DG00308): D00599<JP/US>
* Product (mixture): D10804<JP>

## Cross-references
* CAS: 51781-06-7
* PubChem: 51091932
* ChEBI: 3437
* LigandBox: D07624
* NIKKAJI: J13.087G
